Regulon: YjdR regulon
Organism: Streptococcus pneumoniae TIGR4
Source: RegPrecise 3
Regulator type: Transcription factor
Size: 3 genes in 1 operons
Method: comparative genomics reconstruction; positions are relative to the first gene's start codon
Biological process: Multidrug resistance
Regulator family: MarR
Regulator locus tag: SP_1920
Regulog: YjdR - Streptococcaceae

Regulated operons:
Operon yjdR-yfiB-yfiC
  Site: ATTATTCTCCAGAGAACTAT at -42 (score 5.9)
  yjdR (SP_1920): Predicted multidrug resistance transcriptional regulator, MarR family
  yfiB (SP_1919): Predicted ABC multidrug transporter, ATP-binding and permease protein
  yfiC (SP_1918): Predicted ABC multidrug transporter, ATP-binding and permease protein
